microRNA: hsa-miR-3150a-5p
Species: Homo sapiens
Database: DIANA-TarBase

Experimentally supported targets (4):
- NFAT5 (nuclear factor of activated T cells 5)
- HMGB2 (high mobility group box 2)
- TUBA1B (tubulin alpha 1b)
- TSC22D1 (TSC22 domain family member 1)
